Caption: Schematic representation of proposed intracellular and extracellular effects of S100B in cardiac myocytes. Norepinephrine (NE) activation of the calcium-dependent protein kinase C (PKC)-β, mediated by the α 1-adrenergic receptor, phosphorylates (P) transcriptional enhancer factor (1) TEF-1, resulting in DNA binding and transactivation of the β-myosin heavy chain promoter. By contrast, S100B induction by NE and other hypertrophic signals (not shown) results in calcium-dependent block of PKC-β phosphorylation of TEF-1 and inhibition of β-MHC transcription. S100B can also induce apoptosis intracellularly via a inducible nitric oxide synthase (iNOS)-NO pathway or it can be secreted and via activation of the receptor for advanced glycation end products (RAGE) (extracellular components V and CI), and induce apoptosis via MEK-ERK1/2-p53 signaling.
Paper: Intracellular and Extracellular Effects of S100B in the Cardiovascular Response to Disease. James N. Tsoporis, et al. Cardiovasc Psychiatry Neurol. 2010;2010:206073. PMC2909713, F1
Pathway figure: Schematic representation of proposed intracellular and extracellular effects of S100B in cardiac myocytes
